Wnt secretory pathway (Canonical) ( Xenopus axis formation Wnt signaling pathway Diagram )

Organism: Xenopus laevis
Source: INOH (Pathway Commons 12) P217

References, PMID: 15473860

Steps in order:

Step 1: Palmitoylation
Wnt → Wnt {palmitoylated}
Takes place in: endoplasmic reticulum
Catalyst: Porcupine [integral component of endoplasmic reticulum membrane]
Where:
  Wnt: family of Homo sapiens WNT10A, WNT1, WNT5B, WNT7A, WNT8A, WNT11, WNT10B, WNT7B, WNT4, WNT3A, WNT3, WNT9B, WNT9A, WNT8B, WNT2B, WNT2, WNT16, WNT5A, WNT6; Caenorhabditis elegans mom-2; Drosophila melanogaster wg
  Porcupine: family of Caenorhabditis elegans mom-1; Drosophila melanogaster por
References, PMID: 15473860, 10694878, 12717451, 9288750, 8985181, 15166250
Leads to: step 2

Step 2: Translocation
Wnt {palmitoylated} [endoplasmic reticulum] → Wnt {palmitoylated} [extracellular region]
References, PMID: 15473860

Participating genes (0): 
Homo sapiens genes: WNT1, WNT10A, WNT10B, WNT11, WNT16, WNT2, WNT2B, WNT3, WNT3A, WNT4, WNT5A, WNT5B, WNT6, WNT7A, WNT7B, WNT8A, WNT8B, WNT9A, WNT9B
Caenorhabditis elegans genes: mom-1, mom-2
Drosophila melanogaster genes: por, wg